PLCD4 (Homo sapiens): relations recorded in Recon X
Pathway Commons derived these pairs by rule from the database's reactions. Any PMIDs belong to those reactions, and may not test the pair.

PLCD4 catalyses a step that follows the step catalysed by CDIPT [PMID 1644792, 2167438, 2425833, 7607669, 7612006, 7633416 and 17 more]; INPP5B [PMID 1644792, 2167438, 7607669, 7612006, 7633416, 7721860 and 20 more]; INPP5E [PMID 1644792, 2167438, 7607669, 7612006, 7633416, 7721860 and 20 more]; OCRL [PMID 1644792, 2167438, 7607669, 7612006, 7633416, 7721860 and 20 more]; PI4K2A [PMID 164238, 1644792, 2167438, 7607669, 7612006, 7633416 and 22 more]; PI4KB [PMID 164238, 1644792, 2167438, 7607669, 7612006, 7633416 and 22 more]; PIP4K2A [PMID 164238, 1644792, 2167438, 2538472, 7607669, 7612006 and 22 more]; PIP4K2B [PMID 164238, 1644792, 2167438, 7607669, 7612006, 7633416 and 20 more]; PIP4K2C [PMID 164238, 1644792, 2167438, 7607669, 7612006, 7633416 and 20 more]; PIP5K1A [PMID 164238, 1644792, 2167438, 2170402, 7607669, 7612006 and 21 more]; PIP5K1B [PMID 164238, 1644792, 2167438, 7607669, 7612006, 7633416 and 21 more]; PIP5K1C [PMID 164238, 1644792, 2167438, 7607669, 7612006, 7633416 and 21 more]; PLD2 [PMID 1644792, 2167438, 3135804, 7607669, 7612006, 7633416 and 17 more]; SYNJ1 [PMID 1644792, 2167438, 7607669, 7612006, 7633416, 7721860 and 20 more]; SYNJ2 [PMID 1644792, 2167438, 7607669, 7612006, 7633416, 7721860 and 20 more].
PLCD4 catalyses a step that precedes the step catalysed by CEPT1 [PMID 1644792, 2167438, 7607669, 7612006, 7633416, 7789993 and 22 more]; CHPT1 [PMID 1644792, 2167438, 7607669, 7612006, 7633416, 7789993 and 16 more]; DGAT1 [PMID 1644792, 2167438, 7607669, 7612006, 7633416, 7789993 and 21 more]; DGAT2 [PMID 1644792, 2167438, 7607669, 7612006, 7633416, 7789993 and 21 more]; DGKA [PMID 1644792, 2167438, 7607669, 7612006, 7633416, 7789993 and 16 more]; DGKB [PMID 1644792, 2167438, 7607669, 7612006, 7633416, 7789993 and 16 more]; DGKD [PMID 1644792, 2167438, 7607669, 7612006, 7633416, 7789993 and 16 more]; DGKG [PMID 1644792, 2167438, 7607669, 7612006, 7633416, 7789993 and 16 more]; DGKH [PMID 1644792, 2167438, 7607669, 7612006, 7633416, 7789993 and 16 more]; DGKI [PMID 1644792, 2167438, 7607669, 7612006, 7633416, 7789993 and 16 more]; DGKQ [PMID 1644792, 2167438, 7607669, 7612006, 7633416, 7789993 and 16 more]; DGKZ [PMID 1644792, 2167438, 7607669, 7612006, 7633416, 7789993 and 16 more]; IMPA1 [PMID 1377913, 1644792, 2167438, 2906139, 7607669, 7612006 and 19 more]; IMPA2 [PMID 1377913, 1644792, 2167438, 2906139, 7607669, 7612006 and 19 more]; INPP1 [PMID 1644792, 2167438, 2906139, 7607669, 7612006, 7633416 and 18 more]; INPP5A [PMID 1644792, 1718960, 2167438, 2906139, 7607669, 7612006 and 33 more]; INPP5B [PMID 1644792, 1718960, 2167438, 2906139, 7607669, 7612006 and 32 more]; INPP5D [PMID 1644792, 2167438, 2906139, 7607669, 7612006, 7633416 and 27 more]; INPP5E [PMID 1644792, 2167438, 2906139, 7607669, 7612006, 7633416 and 27 more]; INPPL1 [PMID 1644792, 2167438, 2906139, 7607669, 7612006, 7633416 and 27 more]; ITPKA [PMID 1644792, 1654894, 2167438, 2906139, 7607669, 7612006 and 22 more]; ITPKC [PMID 1644792, 1654894, 2167438, 2906139, 7607669, 7612006 and 21 more]; LPL [PMID 1644792, 1969408, 2167438, 7607669, 7612006, 7633416 and 17 more]; SELENOI [PMID 1644792, 2167438, 7607669, 7612006, 7633416, 7789993 and 22 more]; SYNJ1 [PMID 1644792, 1718960, 2167438, 2906139, 7607669, 7612006 and 33 more].
PLCD4 controls consumption of 1-phosphatidyl-1D-myo-inositol 4,5-bisphosphate [PMID 1644792, 2167438, 7607669, 7612006, 7633416, 7789993 and 16 more]; 1-phosphatidyl-1D-myo-inositol 4-phosphate(3-) [PMID 1644792, 2167438, 7607669, 7612006, 7633416, 7789993 and 16 more]; 1-phosphatidyl-1D-myo-inositol(1-) [PMID 1644792, 2167438, 7607669, 7612006, 7633416, 7789993 and 16 more].
PLCD4 controls production of 1D-myo-inositol 1,4,5-trisphosphate(6-) [PMID 1644792, 2167438, 7607669, 7612006, 7633416, 7789993 and 17 more]; 1D-myo-inositol 1,4-bisphosphate(4-) [PMID 1644792, 2167438, 7607669, 7612006, 7633416, 7789993 and 16 more]; 1D-myo-inositol 1-phosphate(2-) [PMID 1644792, 2167438, 7607669, 7612006, 7633416, 7789993 and 16 more]; diglyceride [PMID 1644792, 2167438, 7607669, 7612006, 7633416, 7789993 and 16 more].